Pathway: glycine biosynthesis
Organism: Polynucleobacter necessarius subsp. necessarius (strain STIR1)

Class: Amino-acid biosynthesis

Sub-pathway: glycine from L-serine
Step 1 of 1: Serine hydroxymethyltransferase, gene glyA (Pnec_0307), UniProt B1XTC3, EC 2.1.2.1
  (6R)-5,10-methylene-5,6,7,8-tetrahydrofolate + glycine + H2O = (6S)-5,6,7,8-tetrahydrofolate + L-serine [RHEA:15481]
  Cofactors: pyridoxal 5'-phosphate
  Location: Cytoplasm
  Evidence for the pathway: by sequence model
